Caption: (Pathway On) The Hippo tumor suppressor pathway is activated by the core kinase MST1, which phosphorylates LATS1 and MOB1, leading to YAP/TAZ phosphorylation and their sequestration in the cytoplasm by 14.3.3 proteins. This prevents YAP/TAZ nuclear translocation and association with transcription factors such as SMADs, TCF and TEADs. (Pathway Off) Hsp27 forms a complex with MST1 and accelerates the proteasomal degradation of ubiquitinated MST1. This prevents phosphorylation of LATS1 and MOB1, and phosphorylation of YAP/TAZ, which allows their nuclear translocation and their transcriptional activation of genes associated with malignant phenotypes.
Paper: Molecular chaperone Hsp27 regulates the Hippo tumor suppressor pathway in cancer. Sepideh Vahid, et al. Sci Rep. 2016;6:31842. PMC4995483, F6
Pathway figure: Molecular chaperone Hsp27 regulates the Hippo tumor suppressor pathway in cancer
